C1GALT1: innate immunity interactions
Curated in InnateDB. Organism: Homo sapiens.

C1GALT1 interacts with EGR1 (physical association; C1GALT1 dna). chromatin immunoprecipitation assay, prostate cancer cell line, PMID 19032775